Immunoediting in acute myeloid leukemia: Reappraising T cell exhaustion and the aberrant antigen processing machinery in leukemogenesis
Immunoediting in acute myeloid leukemia: Reappraising T cell exhaustion and the aberrant antigen processing machinery in leukemogenesis. Ching-Yun Wang, et al. Heliyon. 2024 Nov 15;10(21). PMC11577197, F2

Intrinsic regulatory pathway of AML T cell exhaustion

Text mining of the figure suggests these Homo sapiens genes: CD80, CD28, CD37, TIGIT, TOX, EOMES, BATF, IRF4
